MNXR131394: reaction in the MetaNetX namespace

Reaction: Guanosine-5'-thiophosphate (MNXM164824) + L-tryptophanamide (MNXM4646) = [2-(3-Indolyl)-1(S)-carbamoylethyl]-(R)-thiophosphoramidic acid 5'-guanosyl ester (MNXM166728) + H2O (WATER)
Not balanced or not checked.
Compounds:
- Guanosine-5'-thiophosphate (MNXM164824; sabiorkM:27818)
- L-tryptophanamide (MNXM4646; chebi:57803), C11H14N3O, charge 1, SMILES NC(=O)[C@@H]([NH3+])CC1=CNC2=C1C=CC=C2
- [2-(3-Indolyl)-1(S)-carbamoylethyl]-(R)-thiophosphoramidic acid 5'-guanosyl ester (MNXM166728; sabiorkM:27820)
- H2O (WATER; mnx:WATER), H2O, charge 0, SMILES [H]O[H]
EC numbers: 3

The same reaction in each source database:
- SABIO-RK 12589: H2O + [2-(3-Indolyl)-1(S)-carbamoylethyl]-(R)-thiophosphoramidic acid 5'-guanosyl ester = L-Tryptophanamide + Guanosine-5'-thiophosphate
